Pathway: protein lipoylation via exogenous pathway
Organism: Bdellovibrio bacteriovorus (strain ATCC 15356 / DSM 50701 / NCIMB 9529 / HD100)

Class: Protein modification

Sub-pathway: protein N(6)-(lipoyl)lysine from lipoate
Step 1 of 2: Lipoate-protein ligase A, gene lplA (Bd2507), UniProt P60809, EC 6.3.1.20
  L-lysyl-[lipoyl-carrier protein] + (R)-lipoate + ATP = N(6)-[(R)-lipoyl]-L-lysyl-[lipoyl-carrier protein] + AMP + diphosphate + H(+) [RHEA:49288]
  Location: Cytoplasm
  Function: Catalyzes both the ATP-dependent activation of exogenously supplied lipoate to lipoyl-AMP and the transfer of the activated lipoyl onto the lipoyl domains of lipoate-dependent enzymes.
  Evidence for the pathway: by sequence model
Step 2 of 2: Lipoate-protein ligase A, gene lplA (Bd2507), UniProt P60809, EC 6.3.1.20
  L-lysyl-[lipoyl-carrier protein] + (R)-lipoate + ATP = N(6)-[(R)-lipoyl]-L-lysyl-[lipoyl-carrier protein] + AMP + diphosphate + H(+) [RHEA:49288]
  Location: Cytoplasm
  Function: Catalyzes both the ATP-dependent activation of exogenously supplied lipoate to lipoyl-AMP and the transfer of the activated lipoyl onto the lipoyl domains of lipoate-dependent enzymes.
  Evidence for the pathway: by sequence model
